Organism: Homo sapiens
Source: CORUM
Cell line: Sf9 cells
Purification: coimmunoprecipitation
Reference: PMID 25733868

Subunits (3):
- GNGT1 (G protein subunit gamma transducin 1): Guanine nucleotide-binding protein G(T) subunit gamma-T1
- GNAS (GNAS complex locus): Guanine nucleotide-binding protein G(s) subunit alpha isoforms short
- GNB3 (G protein subunit beta 3): Guanine nucleotide-binding protein G(I)/G(S)/G(T) subunit beta-3

Complex: Heterotrimeric G protein complex (GNAS-L, GNB3, GNGT1)
GNAS is alternatively spliced, the variant in this complex is GNAS-L.
Synonyms: GGNAS-L-GNB3-GNG1 complex; protein alpha-beta-gamma trimer; G-protein alpha(s)-L-beta3-gamma1 complex
Functions: heterotrimeric G-protein complex; signal transduction; regulation of G protein-coupled receptor signaling pathway
